OR5AR1 (olfactory receptor, family 5, subfamily AR, member 1)
Signalling relations curated in SPIKE. Organism: Homo sapiens.

Member of: Olfactory receptors-F5 (family)